AURKC
Type: protein
Organism: Homo sapiens
Identifier: Q9UQB9
Protein name: Aurora kinase C

Curated causal relations that act on it:
- 3-[4-[4-[2-[3-[(dimethylamino)methyl]phenyl]-1H-pyrrolo[2,3-b]pyridin-4-yl]-1-ethyl-3-pyrazolyl]phenyl]-1,1-dimethylurea (chemical) down-regulates AURKC by chemical inhibition.
  Evidence (Other; Homo sapiens; Selleck)
- 3-[4-[4-[2-[3-[(dimethylamino)methyl]phenyl]-1H-pyrrolo[2,3-b]pyridin-4-yl]-1-ethyl-3-pyrazolyl]phenyl]-1,1-dimethylurea (chemical) down-regulates the activity of AURKC by chemical inhibition.
  Evidence (PMID 19567821; Homo sapiens, HCT-116 cell, A-549 cell): The protein kinases, Aurora A, B, and C have critical roles in the regulation of mitosis and are frequently overexpressed or amplified in human tumors. GSK1070916, is a novel ATP competitive inhibitor that is highly potent and selective for Aurora B/C kinases.
- AMG 900 (chemical) down-regulates AURKC by chemical inhibition.
  Evidence (Other; Homo sapiens; Selleck)
- CCT129202 (chemical) down-regulates AURKC by chemical inhibition.
  Evidence (Other; Homo sapiens; Selleck)
- CCT137690 (chemical) down-regulates AURKC by chemical inhibition.
  Evidence (Other; Homo sapiens; Selleck)
- N-[4-[[4-(4-methyl-1-piperazinyl)-6-[(5-methyl-1H-pyrazol-3-yl)amino]-2-pyrimidinyl]thio]phenyl]cyclopropanecarboxamide (chemical) down-regulates the activity of AURKC by chemical inhibition.
  Evidence (PMID 22037378; in vitro): Our data set represents the most detailed comprehensive assessment of the reactivity of known and clinical kinase inhibitors across the kinome published to date.   The data also show that for at least 15 of the 27 kinases that are the primary, intended targets for the compounds tested and that are represented in the assay panel, selective inhibitors, as assessed by both absolute selectivity across the kinome and selectivity relative to the primary target, are among the 72 tested here.
- N-[4-[[4-(4-methyl-1-piperazinyl)-6-[(5-methyl-1H-pyrazol-3-yl)amino]-2-pyrimidinyl]thio]phenyl]cyclopropanecarboxamide (chemical) down-regulates AURKC by chemical inhibition.
  Evidence (Other; Homo sapiens; Selleck)
- N-[5-[(2R)-2-methoxy-1-oxo-2-phenylethyl]-4,6-dihydro-1H-pyrrolo[3,4-c]pyrazol-3-yl]-4-(4-methyl-1-piperazinyl)benzamide (chemical) down-regulates AURKC by chemical inhibition.
  Evidence (Other; Homo sapiens; Selleck)
- PHA-680632 (chemical) down-regulates AURKC by chemical inhibition.
  Evidence (Other; Homo sapiens; Selleck)
- SNS-314 Mesylate (chemical) down-regulates AURKC by chemical inhibition.
  Evidence (Other; Homo sapiens; Selleck)
- ZM447439 (chemical) down-regulates AURKC by chemical inhibition.
  Evidence (Other; Homo sapiens; Selleck)